Organism: Homo sapiens
Source: DGIdb, functional category of intercellular communication
Parent category: transporter

Members (28):
1. ABCA1, ABCA10, ABCA12, ABCA13, ABCA3, ABCA6, ABCA7, ABCA8, ABCA9, ABCB1, ABCB4, ABCB5, ABCC1, ABCC10, ABCC11, ABCC12, ABCC2, ABCC3, ABCC4, ABCC5, ABCC6, ABCC8, ABCC9, ABCG2, ABCG5, ABCG8, CFTR, RALBP1

Category: abc